Organism: Xanthomonadales
Source: RegPrecise 3
Regulator type: Transcription factor
Regulation mode: repressor
Genomes: Xanthomonas campestris pv. campestris str. ATCC 33913 (7 genes); Stenotrophomonas maltophilia K279a (6 genes); Xanthomonas axonopodis pv. citri str. 306 (7 genes)
Most common sites: CCCTGCATACGTATTCATGG, CAGTGAATACGTATGCACAG, CTATGAATACGTATGCACGG, CGTTGAATACGTATGCAGGC, CCATGAATACGTATGCAGGG, AGCTGCATACGTATTCATGG

Regulated gene orthologs, most conserved first:
- susB (Alpha-glucosidase (EC 3.2.1.20)): 3 of 3 genomes (XCC2468, Smlt1176, XAC2599)
- malZ (Maltodextrin glucosidase (EC 3.2.1.20)): 3 of 3 genomes (XCC2471, Smlt1174, XAC2602)
- omp(Mal) (Predicted maltose-specific outer membrane transporter, TonB-dependent): 3 of 3 genomes (XCC2469, Smlt1175, XAC2600)
- COG3408 (Glycogen debranching enzyme): 3 of 3 genomes (XCC2467, Smlt1177, XAC2598)
- malT (Predicted maltose transporter MalT): 3 of 3 genomes (XCC2466, Smlt1178, XAC2597)
- cgt (Cyclomaltodextrin glucanotransferase EC=2.4.1.19): 3 of 3 genomes (XCC2465, Smlt1179, XAC2596)
- amy (Alpha-amylase EC=3.2.1.1): 2 of 3 genomes (XCC0748, XAC0798)

Regulog: MalR - Xanthomonadales
Biological process: Maltodextrin utilization; Maltose utilization
Effector: Maltose
Regulator family: LacI
